Chat, choline O-acetyltransferase (Macaca mulatta)

Lipid-related gene in the LIPID MAPS Proteome Database (LMP013055). Gene ID 290567.

Alternate names: choline O-acetyltransferase; CHOACTase; choline acetylase; choline acetyltransferase;
Map Location: 16p16
KEGG pathways: Cholinergic synapse; Glycerophospholipid metabolism
GO function: choline O-acetyltransferase activity (IDA); choline binding (IDA)
GO process: acetylcholine biosynthetic process (IDA); antral ovarian follicle growth (IEP); memory (IMP); neurotransmitter biosynthetic process (TAS); response to drug (IEP); response to ethanol (IEP); response to hypoxia (IEP); response to nutrient (IEP)
GO component: neuron projection (IDA)
Domains: Acyltransferase ChoActase/COT/CPT